Relations of Homo sapiens OR5H2 in Comparative Toxicogenomics Database, through Pathway Commons

OR5H2 is affected by benzo[a]pyrene [PMID 27901495]; valproic acid [PMID 29154799].